MNXR176747: RXN-2163.c

Reaction: 4-methoxyglucobrassicin (MNXM1104978) = 4-hydroxyglucobrassicin (MNXM1370919)
Not balanced or not checked.
Compounds:
- 4-methoxyglucobrassicin (MNXM1104978; metacycM:4-METHOXY-3-INDOLYLMETHYL-GLUCOSINOLATE), C17H21N2O10S2, charge -1, SMILES COC1=CC=CC2=C1C(C/C(=N/OS(=O)(=O)[O-])S[C@@H]1O[C@H](CO)[C@@H](O)[C@H](O)[C@H]1O)=CN2
- 4-hydroxyglucobrassicin (MNXM1370919; metacycM:4-HYDROXY-3-INDOLYLMETHYL-GLUCOSINOLATE), C16H19N2O10S2, charge -1, SMILES O=S(=O)([O-])O/N=C(/CC1=CNC2=C1C(O)=CC=C2)S[C@@H]1O[C@H](CO)[C@@H](O)[C@H](O)[C@H]1O

The same reaction in each source database:
- ModelSEED rxn23776 (RXN-2163.c): 4-Hydroxyglucobrassicin = 4-Methoxyglucobrassicin
